Ticam2: innate immunity interactions
Curated in InnateDB. Organism: Mus musculus.

Phosphorylation of Ticam2 by Prkce (phosphorylation; Prkce as enzyme, Ticam2 as enzyme target). in-gel kinase assay, PMID 16757566
Ticam2 interacts with Tlr4 (physical association; Tlr4 dna). pull down, kidney cell line, PMID 18927610
Ticam2 physically interacts with Tlr4 (physical interaction). anti tag coimmunoprecipitation, pro-B cell, peripheral blood, PMID 18222170; protein complementation assay, PMID 19378012